Enzyme: Transferred to 4.3.3.7
EC 4.2.1.52
Class: Lyases > Carbon-oxygen lyases > Hydro-lyases

Comment:
- Transferred entry: dihydrodipicolinate synthase. Now EC 4.3.3.7, 4-hydroxy-2,3,4,5-tetrahydrodipicolinate synthase.

History:
- EC 4.2.1.52 created 1972, deleted 2012
